Pathway figure: Signaling role of glutamate (Glu) in plant growth, development, and response to environmental stress
Paper: Signaling Role of Glutamate in Plants. Xue-Mei Qiu, et al. Front Plant Sci. 2019;10:1743. PMC6999156, F2

Caption: Signaling role of glutamate (Glu) in plant growth, development, and response to environmental stress. Extracellular Glu can exert its signaling role by glutamate receptor-like proteins (GLRs)-mediated calcium (Ca2+) signaling in plants. For plant growth and development, GLRs-mediated Ca2+signaling triggered by Glu promotes seed germination by counteracting the effect of abscisic acid (ABA) and/or its receptor ABA-insensitive 4 (ABI4); constructs root architecture by crosstalk among reactive oxygen species (ROS), mitogen activated protein kinase (MAPKs), and auxin; and regulates pollen germination and pollen tube growth. In addition, for response to environmental stress, GLRs-mediated Ca2+signaling triggers salt tolerance by activating salt overly sensitive (SOS) signaling pathway; induces heat tolerance; governs drought tolerance via interaction of ABA and nitric oxide (NO) to regulate stomata movement; improves cold tolerance by ROS-glutathione (GSH) cascade or interaction of jasmonate (JA) and C-repeat binding factor/dehydration responsive element binding (CBF/DREB) regulator pathway; responds to wound stress by JA; and initiates pathogen resistance by ROS-NO interaction. Also, extracellular Glu can import into cells and act as mediator (storage) to synthesize proteins, glutathione, glutamine, proline, gamma-aminobutyric acid (GABA), arginine, heme, chlorophyll, and other components, which in turn regulates plant growth, development, and response to environmental stress. The arrows (→) indicate facilitating effect, while the blunt lines (┬) represent inhibiting effect.
